One subsystem of OptFlux repository model iTO977, a genome-scale metabolic model of Saccharomyces cerevisiae S288C: 1 reaction and 1 gene.

- glycerol_C3H8O3 + NADP(+)_C21H28N7O17P3 => Dihydroxyacetone_C3H6O3 + NADPH_C21H30N7O17P3 in the cytoplasm. Glycerol dehydrogenase (NADP-dependent), encoded by GCY1.

Subsystem: Glycerolipid Metabolism